GDP-D-glucose phosphorylase
EC 2.7.7.78
Class: Transferases > Transferring phosphorus-containing groups > Nucleotidyltransferases
Systematic name: GDP:alpha-D-glucose 1-phosphate guanylyltransferase

Reaction:
- GDP-alpha-D-glucose + phosphate = alpha-D-glucose 1-phosphate + GDP

Reactions in KEGG:
- GDP-glucose + Orthophosphate <=> D-Glucose 1-phosphate + GDP (R09752)

Substrates:
- GDP-alpha-D-glucose; phosphate

Products:
- alpha-D-glucose 1-phosphate; GDP

Comment:
- The enzyme may be involved in prevention of misincorporation of glucose in place of mannose residues into glycoconjugates i.e. to remove accidentally produced GDP-alpha-D-glucose. Activities with GDP-L-galactose, GDP-D-mannose and UDP-D-glucose are all less than 3% that with GDP-D-glucose.

Orthologs:
- GDP-D-glucose phosphorylase (VTC2, K15630): human GDPGP1

History:
- EC 2.7.7.78 created 2011

References:
- Adler LN et al. A novel GDP-D-glucose phosphorylase involved in quality control of the nucleoside diphosphate sugar pool in Caenorhabditis elegans and mammals. J Biol Chem 286:21511-23 (2011) PMID:21507950
